Acetyl-CoA:peptide Nalpha-acetyltransferase
KEGG reaction R00234

Equation
Acetyl-CoA + Peptide <=> CoA + Nalpha-Acetylpeptide
